# Shikimate dehydrogenase (NADP(+)) (gene AROE, UniProt Q6G1B5, HMDBP12970); also called SDH

Organism: Bartonella quintana str. Toulouse
EC: 1.1.1.25
Specific function: Involved in the biosynthesis of the chorismate, which leads to the biosynthesis of aromatic amino acids. Catalyzes the reversible NADPH linked reduction of 3-dehydroshikimate (DHSA) to yield shikimate (SA).
Domains: Shikimate_DH (PF01488), Shikimate_dh_N (PF08501), SDH_C (PF18317)

## Pathways
Biosynthesis of amino acids (map01230); Biosynthesis of secondary metabolites (map01110); chorismate biosynthesis; Phenylalanine, tyrosine and tryptophan biosynthesis (map00400)

## Associated metabolites
D-Erythrose

## Gene Ontology
Biological process: cellular amino acid biosynthetic process; aromatic amino acid family biosynthetic process; chorismate biosynthetic process; shikimate metabolic process
Molecular function: NADP binding; shikimate 3-dehydrogenase (NADP+) activity

## References
PMID 15210978